MNXR166799: reaction in the MetaNetX namespace

Reaction: a fatty acid (MNXM1371144) + glycerol (MNXM89612) = a 1-acyl-sn-glycerol (MNXM733606) + H2O (WATER)
Not balanced or not checked.
Compounds:
- a fatty acid (MNXM1371144; chebi:28868), CO2*, charge -1, SMILES [*]C(=O)[O-]
- glycerol (MNXM89612; chebi:17754), C3H8O3, charge 0, SMILES OCC(O)CO
- a 1-acyl-sn-glycerol (MNXM733606; chebi:64683), C4H7O4*, charge 0, SMILES [*]C(=O)OC[C@@H](O)CO
- H2O (WATER; mnx:WATER), H2O, charge 0, SMILES [H]O[H]

The same reaction in each source database:
- Rhea 32875: a 1-acyl-sn-glycerol + H2O = glycerol + a fatty acid + H(+)
